Methanofuran biosynthesis in Methanoregula boonei (strain DSM 21154 / JCM 14090 / 6A8)

Class: Cofactor biosynthesis

Member: Probable L-tyrosine/L-aspartate decarboxylase, gene mfnA (Mboo_2166), UniProt A7IAB9, EC 4.1.1.11, 4.1.1.25
  L-tyrosine + H(+) = tyramine + CO2 [RHEA:14345]
  L-aspartate + H(+) = beta-alanine + CO2 [RHEA:19497]
  Cofactors: pyridoxal 5'-phosphate
  Evidence for the pathway: by sequence model
